Relations of Homo sapiens LINC01168 in Comparative Toxicogenomics Database, through Pathway Commons

LINC01168 is affected by 3,3',5,5'-tetrabromobisphenol A [PMID 33476716].